Candidate Homo sapiens genes, from OCR of the figure and alias matching: ACSS2, PTEN, HNF1A

Caption: Schematic diagram of histone Kcr-mediated resistance to EGFR-TKI therapy in lung cancer. In EGFR-TKI-resistant lung cancer cells, a decrease in ACSS2 expression induced by a high pHi leads to reduced levels of histone Kcr. Furthermore, the reduced H3K56cr suppresses HNF1A transcription, and thereby activates the PI3K/AKT pathway, which contributes to cancer cell survival and resistance to EGFR-TKI therapy. In cells exposed to S67, the resistant phenotype can be reversed, resulting from the restored histone Kcr levels and transcriptional upregulation of HNF1A
Paper: Activation of epigenetic reprogramming via crotonylation overcomes resistance to EGFR-TKI therapy in lung cancer. Sihong Chen, et al. Proc Natl Acad Sci U S A. 2025 Sep 30;122(40). PMC12519144, F8
Pathway figure: Histone Kcr-mediated resistance to EGFR-TKI therapy in lung cancer
